Automatic matches of the figure's words to Homo sapiens gene names (unchecked): CLIP3, TRPM6, ELMO2, GLP2R, ZNF48, MSRB1, WDR12, STON1, ZFYVE28, NSMCE1, ETNK2, TM2D2, ELMOD1, FGD4, ZNF346, NSMCE2, NR3C1, HGD, PPP3CC, NSMAF, MTDH, PPP1R14C, PARP4, TM2D3, USPL1, THAP1, SLC19A2, USP10, ATP6AP1, DTX3, PDCD11, BEX2, DAPK2, COL15A1, SRCAP, UTP4, TMEM14C, MLKL, RNF112, NCS1, CDR2, GCLM, AMOTL1, NXN, SCAMP1, BCAS3, TOM1, ADK, STX2, UBA2, CLPB, RUSC2, SULT2B1, ATAD2, TNFRSF17, UBE2V1, SEPHS2, GNL3L, MYC, PYCR1, CARD6, GLA, GGH, DACT3, NLRP2, TNFSF13, DLEU7, RBMS1, DCTPP1, AQP11, CDC42EP1, NOSIP, CLEC3B, PHF20, HUNK, DLEU1, RPS20, SCPEP1, ULBP3

Caption: Top Ingenuity Pathway Analysis networks associated with genes whose expression is altered by high levels of miRNA expression associated with both TP53 and CpG island methylator phenotypehigh and/or microsatellite instability.
Paper: Infrequently expressed miRNAs in colorectal cancer tissue and tumor molecular phenotype. Martha L Slattery, et al. Mod Pathol. 2017 Aug;30(8):1152-1169. PMC5537006, F1
Pathway figure: Top Ingenuity Pathway Analysis networks associated with genes whose expression is altered by high levels of miRNA expression associated with both TP53 and CpG island methylator phenotypehigh and/or microsatellite instability
